GPSM1: innate immunity interactions
Curated in InnateDB. Organism: Homo sapiens.

Complex of 3 interactors (physical association). anti bait coimmunoprecipitation, epithelial cell, cervical cancer cell line, PMID 21209316
GPSM1 interacts with GNAI3 (physical association). anti bait coimmunoprecipitation, epithelial cell, cervical cancer cell line, PMID 21209316
MAP1LC3A interacts with GPSM1 (physical association). anti bait coimmunoprecipitation, epithelial cell, cervical cancer cell line, PMID 21209316